Data on one enzyme class from the literature (BRENDA) (part 16 of 18)
Reaction: selective cleavage of Arg-/-Thr and then Arg-/-Ile bonds in prothrombin to form thrombin

Source tissue (continued):
- liver; Rattus norvegicus, Homo sapiens, Canis lupus familiaris, Oryctolagus cuniculus [Choi-Sledeski 2003, Nagata 2008, Lang 2009, Weinz 2009, Wang 2010, Zhang 2010]
- lung (murine model of ovalbumin-induced asthma, factor X transcript levels and factor Xa activity are increased in lungs of asthmatic mice); Mus musculus [Shinagawa 2007]
- LX-2 cell; Homo sapiens [Dhar 2018]
- macrophage (high expression level in bronchoalveolar lavage fluid macrophages from asthmatic mice); Mus musculus [Shinagawa 2007]
- macrophage (peritoneal); Mus musculus [Pejler 2000]
- neurilemoma cell; Homo sapiens [Gera 2018]
- NIH-3T3 cell (enzyme elicits a signaling response. ERK1/2 phosphorylation by factor Xa is dependent on protease-activated receptor PAR-2 cleavage and leads to fibroblast proliferation, migration, and differentiation into myofibroblasts); Mus musculus [Borensztajn 2008]
- plasma; Homo sapiens, Camelus bactrianus, Rattus norvegicus, Bos taurus, Oryctolagus cuniculus, Canis lupus familiaris [Liang 2003, Studelska 2003, Mueller 2002, Ibrahim 2001, Heran 2000, Srivastava 2002, Buddai 2002, Harrison 2002, Choi-Sledeski 2003, Li 2000, Chu 2001, Daubie 2006, Panteleev 2006, Faure 2007, Gould 2006, Fadeeva 2010]
- platelet; Homo sapiens [Li 2000]
- platelet (factor Xa is part of the prothrombinase complex formed by factor Xa, nonenzymatic cofacor Va and Ca2+ on the phospholipid surface of platelets or endothelial cells); Homo sapiens [Pinto 2001]
- retinal pigment epithelial cell; Homo sapiens [Hollborn 2012]
- sciatic nerve; Mus musculus [Gera 2018]
- STS-26T cell; Homo sapiens [Gera 2018]
- thrombus (enzyme associated with thrombi is enzymatically active); Homo sapiens, Canis lupus familiaris [Leadley 2001b]
- urine; Mus musculus [Oe 2016]
- vascular smooth muscle cell; Homo sapiens [Boehm 2013]
- venom; Tropidechis carinatus, Oxyuranus scutellatus, Pseudonaja textilis [Loevgren 2013, Lechtenberg 2013]

Post-translational modification:
- glycoprotein; Homo sapiens [Verhoef 2017]
- no modification (analysis for hexoses, amino sugars and neuraminic acids is negative); Bos taurus [Radcliff 1972]
- proteolytic modification (a protein present in Russell's viper venom specifically cleaves a specific peptide bond, resulting in the release of a glycopeptide of MW 11000 Da from the amino terminal end of the heavy chain); Bos taurus [Fujikawa 1972]
- proteolytic modification (activation of factor X and GDFX to factor Xa and GDFXa, respectively, by Russel's viper venom and human antithrombin); Homo sapiens [Rezaie 2000]
- proteolytic modification (activation of the zymogen factor X to factor Xa by proteolytic cleavage initiates the extrinsic coagulation pathway, overview); Rattus norvegicus [Nomura 2007]
- proteolytic modification (autoproteolytic conversion of factor Xaalpha to factor Xabeta by excision of a 4000 Da fragment, beta-peptide); Bos taurus [Pryzdial 1996]
- proteolytic modification (factor X is converted into its active form, factor Xa, in response to the factor VIIa-tissue factor, i.e. thromboplastin, complex, overview. Kinetics of immobilized tissue factor binding to factor VIIa compared to non-immobilzed one, overview. Immobilization of the tissue factor on the surface has no qualitative effect on the kinetics of tissue factor interaction with factor VIIa and does not affect the activation activity of factor Xa and the coagulation cascade); Homo sapiens [Fadeeva 2010]
- proteolytic modification (factor X is the zymogen); Bos taurus [Robinson 1980, Jesty 1976]
- proteolytic modification (factor Xa formation is catalyzed by the intrinsic tenase, i.e. factor VIIa and tissue factor complex, via proteolytic cleavage, analysis of roles of extrinsic and intrinsic tenases in fX activation, and roles of extrinsic tenase and fXIa in fIX activation during clot formation in a reaction-diffusion system, computational simulations, overview); Homo sapiens [Panteleev 2006]
- proteolytic modification (processing and activation of the recombinant wild-type and mutant zymogens to mature enzymes by Russell's viper venom); Bos taurus [Majumder 2003]
- proteolytic modification (processing and activation of the recombinant wild-type and mutant zymogens to mature enzymes by Russell's viper venom at 37°C and pH 7.4); Homo sapiens [Manithody 2002]
- proteolytic modification (processing of factor X to factor Xa can be performed with Russell's viper venom); Homo sapiens [Buddai 2002]
- proteolytic modification (processing of factor X to factor Xa can be performed with Russell's viper venom at pH 8.3); Homo sapiens [Bianchini 2002]
- proteolytic modification (reorientation of the N-terminus of serine protease domain after proteolytic activation of factor X to factor Xa, cleavage of the activation peptide at the Arg194-Ile195 peptide bond); Homo sapiens [Venkateswarlu 2002]
- proteolytic modification (the enzyme is processed from factor X to factor Xa); Bos taurus [Erb 2002]
- proteolytic modification (the factor X is activated to factor Xa by Russell's viper venom); Homo sapiens, Bos taurus [Daubie 2006]
- proteolytic modification (the zymogen factor X is converted to its actively enzymatic form by incubation with Russell's viper venom); Bos taurus [Radcliff 1972, Fujikawa 1972]
- side-chain modification (contains a carbohydrate moiety); Bos taurus [Elmore 1973]

Variants:
- construction of factor Xa-trypsin hybrids, display on phage for selection of a mutant with domain architecture of trypsin and specificity of factor Xa; Homo sapiens [Lorentsen 2003]
- expression of several differently truncated enzymes reveal that residues 285-335 are critical for prothrombinase activity, a truncated enzyme lacking these residues is catalytically inactive; Mus musculus [Chan 2002]
- mutant GDFXa shows reduced ability to differentiate between the metal ions bound and reduced amidolyic activity; Homo sapiens [Rezaie 2000]
- mutation of factor Va in the prothrombinase enzyme complex consisting of factor Xa and factor Va. The C-terminal region of factor Va heavy chain is crucial for coordinated prothrombin activation by prothrombinase; Homo sapiens [Hirbawi 2008]
- D322N/S419A (no proteolytic activity); Homo sapiens [Sinha 1992]
- D70K (mutation of E2FXa mutant, loss of ability to bind Ca2+, activity is retained); Homo sapiens [Rezaie 2000]
- E14D (E14 is posttranslationally carboxylated in wild-type enzyme. Heparin activated inhibition of mutant enzyme by antithrombin with and without Ca2+ is enhanced compared to wild-type recombinant FXa); Homo sapiens [Whinna 2004]
- E16D (E16 is posttranslationally carboxylated in wild-type enzyme. Heparin activated inhibition of mutant enzyme by antithrombin is not activated by Ca2+); Homo sapiens [Whinna 2004]
- E19D (E19 is posttranslationally carboxylated in wild-type enzyme. Heparin activated inhibition of mutant enzyme by antithrombin is the same as wild-type recombinant FXa); Homo sapiens [Whinna 2004]
- E217A (affinity for interaction with Na+ is impaired. 3-4fold decrease in activity towards both natural and synthetic substrates. Presence of factor Va restores most of the catalytic defect with substrate prothrombin); Homo sapiens [Yang 2008]
- E217Q (affinity for interaction with Na+ is impaired. Presence of factor Va restores most of the catalytic defect with substrate prothrombin); Homo sapiens [Yang 2008]
- E26D (E26 is posttranslationally carboxylated in wild-type enzyme. Heparin activated inhibition of mutant enzyme by antithrombin is not activated by Ca2+); Homo sapiens [Whinna 2004]
- E29D (E29D is posttranslationally carboxylated in wild-type enzyme. Heparin activated inhibition by antithrombin with and without Ca2+ is enhanced compared to wild-type recombinant FXa); Homo sapiens [Whinna 2004]
- E80K (mutation of E2FXa mutant, loss of ability to bind Ca2+, activity is retained); Homo sapiens [Rezaie 2000]
- F174A (the mutant has about wild type activity); Homo sapiens [Verhoef 2017]
- F174N (site-directed mutagenesis, reduced binding of inhibitor trimethylphenylammonium); Homo sapiens [Monnaie 2000]
- G114R (simulation of the exchange of residues, conserved residue in the EGF2 domain sulfide loop, disruptive salt bridge interaction or blockage of interaction with factors VIIIa/IXa); Homo sapiens [Venkateswarlu 2002]
- G11V (naturally occuring mutation of factor Xa within the omega-loop of the gamma-carboxyglutamic-rich domain of the ature enzyme, leading to enzyme deficiency and a bleeding phenotype, overview. The mutant factor Xa activity is below 1% of wild-type activity, activation with RVV-X is 4fold less effective in the patient's plasma than in healthy plasma. The patient's phenotype appears to be due to a very low rate of FXG11V activation by TF/FVIIa and FVIIIa/FIXa complexes rather than to FXaG11V activity within prothrombinase, overview); Homo sapiens [Chafa 2009]
- G323S (simulation of the exchange of residues, mutation disrupts a highly conserved beta-sheet structure); Homo sapiens [Venkateswarlu 2002]
- I16L (mutation disrupts activation process of the factor X zymogen with alteration of active site function and impairment of Na+ and factor Va binding. Irreversible stabilization with L-Glu-Gly-L-Arg-chloromethyl ketone fully rescues factor Va binding. The Km value for prothrombin conversion for the mutant assembled into prothrombinase is unaltered, whereas the kcat is reduced 3- to 4fold); Homo sapiens [Toso 2008]
- K147A (site-directed mutagenesis, reduced Km, reduced kcat compared to the wild-type enzyme for the synthetic substrate and for prothrombin as a substrate); Homo sapiens [Manithody 2002]
- L224A (affinity for interaction with Na+ is impaired); Homo sapiens [Yang 2008]
- N57T (simulation of the exchange of residues, loss of interaction with Cys81 with structural implications); Homo sapiens [Venkateswarlu 2002]
- P343S (simulation of the exchange of residues, conserved residue involved in a suface beta-sheet, affects intrinsic folding); Homo sapiens [Venkateswarlu 2002]
- R143A (site-directed mutagenesis, reduced Km, reduced kcat compared to the wild-type enzyme for the synthetic substrate and for prothrombin as a substrate); Homo sapiens [Manithody 2002]
- R150A (modification of the complementary exosite residue that interacts with the antithrombin exosite. Mutant shows a marked attenuation of the exosite-dependent enhancement of the alpha1-proteinase inhibitor reaction); Homo sapiens [Izaguirre 2009]
- R150A (site-directed mutagenesis, reduced Km, reduced kcat compared to the wild-type enzyme for the synthetic substrate and for prothrombin as a substrate); Homo sapiens [Manithody 2002]
- R154A (site-directed mutagenesis, increased Km, increased kcat for the synthetic substrate, and reduced Km and kcat for prothrombin as a substrate compared to the wild-type enzyme); Homo sapiens [Manithody 2002]
- R221A (affinity for interaction with Na+ is impaired); Homo sapiens [Yang 2008]
- R326C (simulation of the exchange of residues, surface residue, involved in protein-protein interactions, interaction with Gln376 located in the S1-binding site); Homo sapiens [Venkateswarlu 2002]
- S135A (site-directed mutagenesis, unaltered activity compared to the wild-type enzyme); Mus musculus [Chan 2002]
- S195A (catalytically inactive mutant, that still binds to inhibitor antithrombin with the same velocity as the wild-type enzyme); Homo sapiens [Izaguirre 2007]
- S425A (site-directed mutagenesis, unaltered activity compared to the wild-type enzyme); Mus musculus [Chan 2002]
- S89A (site-directed mutagenesis, completely inactive mutant); Mus musculus [Chan 2002]
- T318M (simulation of the exchange of residues, surface residue involved in a side-chain hydrogen bond with Glu341 which is lost in the mutant, leads to clinical effect); Homo sapiens [Venkateswarlu 2002]
- V17A (mutation disrupts activation process of the factor X zymogen with alteration of active site function and impairment of Na+ and factor Va binding. The Km value for prothrombin conversion for the mutant assembled into prothrombinase is unaltered, whereas the kcat is reduced 3- to 4fold); Homo sapiens [Toso 2008]
- V298M (simulation of the exchange of residues, unfolding occurs due to space limitation); Homo sapiens [Venkateswarlu 2002]
- Y225P (mutation of the GDFXa mutant, exchange of the Na+ binding site residue results in 2fold decreased stimulation by Na+ in presence or absence of Ca2+); Homo sapiens [Rezaie 2000]
- Y99A (the enzyme shows strongly reduced activity compared to the wild type enzyme); Homo sapiens [Verhoef 2017]
- Y99A/F174A (the enzyme shows severely reduced activity compared to the wild type enzyme); Homo sapiens [Verhoef 2017]
- Y99T (site-directed mutagenesis, 25fold reduced binding of inhibitor trimethylphenylammonium); Homo sapiens [Monnaie 2000]

Subunits:
- Ca2+, factor Xa and factor Va are part of the prothrombinase enzyme complex; Homo sapiens [Rezaie 2001]
- FXa circulates as light and the heavy chains connected by a single disulfide linkage in plasma; Homo sapiens [Faure 2007]
- domain structure of the enzyme; Homo sapiens, Bos taurus [Srivastava 2002]
- enzyme is complexed in the prothrombinase complex with factor Va, Ca2+, and phospholipids; Homo sapiens [Bianchini 2002]
- enzyme is complexed in the prothrombinase complex with factor Va, Ca2+, and phospholipids or membrane, respectively; Homo sapiens [Buddai 2002]
- enzyme is part of the prothrombinase enzyme complex including also factor Va, phospholipids and Ca2+; Homo sapiens, Oryctolagus cuniculus, Canis lupus familiaris [Chu 2001]
- factor Xa is part of the prothrombinase complex; Mus musculus [Pejler 2000]
- factor Xa is part of the prothrombinase complex also including e.g. factor Va; Homo sapiens [Rezaie 2000]
- factor Xa is part of the prothrombinase complex formed by factor Xa, nonenzymatic cofacor Va and Ca2+ on the phospholipid surface of platelets or endothelial cells; Homo sapiens [Pinto 2001]
- factor Xa is part of the prothrombinase complex with Ca2+, phospholipids and factor Va; Homo sapiens, Mus musculus [Kalafatis 2002, Manithody 2002, Chan 2002, Li 2000]
- factor Xa is part of the prothrombinase complex with Ca2+, phospholipids and factor Va, binding of 1,2-dicaproyl-sn-glycero-3-phospho-L-serine to the second binding site in presence of Ca2+ leads to dimerization; Bos taurus [Majumder 2003]
- formation of the prothrombinase enzyme complex increases the factor Xa activity by 300000fold, the complex includes phospholipids, Ca2+, factor Xa and factor Va; Homo sapiens [Chu 2000]
- membrane-bound factor Xa binds to protein S, a non-enzymatic cofactor of activated protein C. Binding involves the thrombin-sensitive region of protein S; Homo sapiens [Yegneswaran 2008]
- schematic representation and modeling of the structure of the two peptide chains of factor X, amino acid sequence, enzyme possesses an activation peptide, a catalytic serine protease domain, a GF2 domain, and a EGF1 domain, overview; Homo sapiens [Venkateswarlu 2002]
- the C-terminal region of factor Va heavy chain is crucial for coordinated prothrombin activation by prothrombinase, an enzyme complex consisting of factor Xa and factor Va; Homo sapiens [Hirbawi 2008]
- the catalytic domain which consists of two similar antiparallel beta-barrel folds that together form the catalytic triad and substrate binding site; Homo sapiens [Pinto 2010]
- the enzyme is part of the prothrombinase complex also including phospholipid and factor Va; Homo sapiens [Liang 2003]
- the intact enzyme contains a Gla-domain and a N-terminal EGF-like domain, amino acid residues 1-86, as well as a C-terminal EGF-like domain, amino acid residues 154-183; Bos taurus [Erb 2002]
- three-dimensional model structure of the prothrombinase/prothrombin complex obtained from solvent equilibration molecular dynamics simulations for factor Xa/factor Va, docking, structure, and mechanism analysis, model comparisons, overview; Homo sapiens [Lee 2010]
- x * 45000, SDS-PAGE; Mus musculus [Pejler 2000]
- x * 59000, SDS-PAGE; Homo sapiens [Verhoef 2017]
- x * 60000, SDS-PAGE; Mus musculus, Homo sapiens [Gera 2018]
- x * 65000, recombinant wild-type enzyme, SDS-PAGE; Mus musculus [Chan 2002]
- dimer (1 * 20000 + 1 * 30000, two bands detected, SDS-PAGE); Bos taurus [Radcliff 1972]
- dimer (and monomer. Dimer is about 1000000fold less active toward prothrombin than the monomer. Dimerization results in substantial change in tertiary or quarternary strucutre with a concomitant decrease in alpha-helix); Homo sapiens [Chattopadhyay 2009]
- homodimer; Homo sapiens, Bos taurus [Koklic 2015]
- monomer (1 * 45000, SDS-PAGE); Bos taurus [Majumder 2003]
- monomer (and dimer. Dimer is about 1000000fold less active toward prothrombin than the monomer. Dimerization results in substantial change in tertiary or quarternary strucutre with a concomitant decrease in alpha-helix); Homo sapiens [Chattopadhyay 2009]

Enzyme: EC 3.4.21.6: coagulation factor Xa.

References:
[Robinson 1980] Robinson, D.J.; Furie, B.; Furie, B.C.; Bing, D.H. Active site of bovine factor Xa. Characterization using substituted benzamidines as competitive inhibitors and affinity-labeling reagents (1980), J. Biol. Chem., 255, 2014-2021.
[Jesty 1976] Jesty, J.; Nemerson, Y. The activation of bovine coagulation factor X (1976), Methods Enzymol., 45, 95-107.
[Elmore 1973] Elmore, D.T. The enzymic properties of thrombin and factor Xa (1973), Biochem. Soc. Trans., 1, 1191-1194.
[Radcliff 1972] Radcliff, R.D.; Barton, P.G. The purification and properties of activated factor X. Bovine factor X activated with Russell s viper venom (1972), J. Biol. Chem., 247, 7735-7742.
[Fujikawa 1972] Fujikawa, K.; Legaz, M.E.; Davie, E.W. Bovine factor X 1 (Stuart factor). Mechanism of activation by protein from Russell s viper venom (1972), Biochemistry, 11, 4892-4899.
[Pryzdial 1996] Pryzdial, E.L.G.; Kessler, G.E. Kinetics of blood coagulation factor Xaalpha autoproteolytic conversion to factor Xabeta. Effect on inhibition by antithrombin, prothrombinase assembly, and enzyme activity (1996), J. Biol. Chem., 271, 16621-16626.
[Sinha 1992] Sinha, U.; Hancock, T.E.; Lin, P.H.; Hollenbach, S.; Wolf, D.L. Expression, purification, and characterization of inactive human coagulation factor Xa (Asn322Ala419) (1992), Protein Expr. Purif., 3, 518-524.
[Liang 2003] Liang, A.M.; Light, D.R.; Kochanny, M.; Rumennik, G.; Trinh, L.; Lentz, D.; Post, J.; Morser, J.; Snider, M. Discovery and characterization of a potent and selective non-amidine inhibitor of human factor Xa (2003), Biochem. Pharmacol., 65, 1407-1418.
[Rezaie 2000] Rezaie, A.R.; He, X. Sodium binding site of factor Xa: role of sodium in the prothrombinase complex (2000), Biochemistry, 39, 1817-1825.
[Monnaie 2000] Monnaie, D.; Arosio, D.; Griffon, N.; Rose, T.; Rezaie, A.R.; Di Cera, E. Identification of a binding site for quaternary amines in factor Xa (2000), Biochemistry, 39, 5349-5354.
[Kalafatis 2002] Kalafatis, M.; Beck, D.O. Identification of a binding site for blood coagulation factor Xa on the heavy chain of factor Va. Amino acid residues 323-331 of factor V represent an interactive site for activated factor X (2002), Biochemistry, 41, 12715-12728.
[Manithody 2002] Manithody, C.; Yang, L.; Rezaie, A.R. Role of basic residues of the autolysis loop in the catalytic function of factor Xa (2002), Biochemistry, 41, 6780-6788.
[Studelska 2003] Studelska, D.R.; McDowell, L.M.; Adler, M.; O'Connor, R.D.; Mehta, A.K.; Guilford, W.J.; Dallas, J.L.; Arnaiz, D.; Light, D.R.; Schaefer, J. Conformation of a bound inhibitor of blood coagulant factor Xa (2003), Biochemistry, 42, 7942-7949.
[Rezaie 2001] Rezaie, A.R.; Yang, L. Probing the molecular basis of factor Xa specificity by mutagenesis of the serpin, antithrombin (2001), Biochim. Biophys. Acta, 1528, 167-176.
[Mueller 2002] Mueller, M.M.; Sperl, S.; Sturzebecher, J.; Bode, W.; Moroder, L. (R)-3-amidinophenylalanine-derived inhibitors of factor Xa with a novel active-site binding mode (2002), Biol. Chem., 383, 1185-1191.
[Venkateswarlu 2002] Venkateswarlu, D.; Perera, L.; Darden, T.; Pedersen, L.G. Structure and dynamics of zymogen human blood coagulation factor X (2002), Biophys. J., 82, 1190-1206.
[Majumder 2003] Majumder, R.; Wang, J.; Lentz, B.R. Effects of water-soluble phosphatidylserine on bovine factor Xa: functional and structural changes plus dimerization (2003), Biophys. J., 84, 1238-1251.
[Ibrahim 2001] Ibrahim, M.A.; Ghazy, A.H.M.; Maharem, T.M.; Khalil, M.I. Factor Xa (FXa) inhibitor from the nymphs of the camel tick Hyalomma dromedarii (2001), Comp. Biochem. Physiol. B, 130B, 501-512.
[Leadley 2001b] Leadley, R.J., Jr. Coagulation factor Xa inhibition: biological background and rationale (2001), Curr. Top. Med. Chem., 1, 151-159.
[Erb 2002] Erb, E.M.; Stenflo, J.; Drakenberg, T. Interaction of bovine coagulation factor X and its glutamic-acid-containing fragments with phospholipid membranes. A surface plasmon resonance study (2002), Eur. J. Biochem., 269, 3041-3046.
[Heran 2000] Heran, C.; Morgan, S.; Kasiewski, C.; Bostwick, J.; Bentley, R.; Klein, S.; Chu, V.; Brown, K.; Colussi, D.; Czekaj, M.; Perrone, M.; Leadley, R. Antithrombotic efficacy of RPR208566, a novel factor Xa inhibitor, in a rat model of carotid artery thrombosis (2000), Eur. J. Pharmacol., 389, 201-207.
[Srivastava 2002] Srivastava, A.; Wang, J.; Majumder, R.; Rezaie, A.R.; Stenflo, J.; Esmon, C.T.; Lentz, B.R. Localization of phosphatidylserine binding sites to structural domains of factor Xa (2002), J. Biol. Chem., 277, 1855-1863.
[Bianchini 2002] Bianchini, E.P.; Louvain, V.B.; Marque, P.E.; Juliano, M.A.; Juliano, L.; Le Bonniec, B.F. Mapping of the catalytic groove preferences of factor Xa reveals an inadequate selectivity for its macromolecule substrates (2002), J. Biol. Chem., 277, 20527-20534.
[Buddai 2002] Buddai, S.K.; Toulokhonova, L.; Bergum, P.W.; Vlasuk, G.P.; Krishnaswamy, S. Nematode anticoagulant protein c2 reveals a site on factor Xa that is important for macromolecular substrate binding to human prothrombinase (2002), J. Biol. Chem., 277, 26689-26698.
[Harrison 2002] Harrison, L.M.; Nerlinger, A.; Bungiro, R.D.; Cordova, J.L.; Kuzmic, P.; Cappello, M. Molecular characterization of Ancylostoma inhibitors of coagulation factor Xa. Hookworm anticoagulant activity in vitro predicts parasite bloodfeeding in vivo (2002), J. Biol. Chem., 277, 6223-6229.
[Chan 2002] Chan, C.W.; Chan, M.W.; Liu, M.; Fung, L.; Cole, E.H.; Leibowitz, J.L.; Marsden, P.A.; Clark, D.A.; Levy, G.A. Kinetic analysis of a unique direct prothrombinase, fgl2, and identification of a serine residue critical for the prothrombinase activity (2002), J. Immunol., 168, 5170-5177.
[Pinto 2001] Pinto, D.J.; Orwat, M.J.; Wang, S.; Fevig, J.M.; Quan, M.L.; Amparo, E.; Cacciola, J.; Rossi, K.A.; Alexander, R.S.; Smallwood, A.M.; Luettgen, J.M.; Liang, L.; Aungst, B.J.; Wright, M.R.; Knabb, R.M.; Wong, P.C.; Wexler, R.R.; Lam, P.Y. Discovery of 1-[3-(aminomethyl)phenyl]-N-3-fluoro-[2'-(methylsulfonyl)-[1,1'-biphenyl]-4 -yl]-3-(trifluoromethyl)-1H-pyrazole-5-carboxamide (DPC423), a highly potent, selective, and orally bioavailable inhibitor of blood coagulation factor Xa (2001), J. Med. Chem., 44, 566-578.
[Choi-Sledeski 2003] Choi-Sledeski, Y.M.; Kearney, R.; Poli, G.; Pauls, H.; Gardner, C.; Gong, Y.; Becker, M.; Davis, R.; Spada, A.; Liang, G.; Chu, V.; Brown, K.; Collussi, D.; Leadley, R.Jr.; Rebello, S.; Moxey, P.; Morgan, S.; Bentley, R.; Kasiewski, C.; Maignan, S.; Guilloteau, J.P.; Mikol, V. Discovery of an orally efficacious inhibitor of coagulation factor Xa which incorporates a neutral P1 ligand (2003), J. Med. Chem., 46, 681-684.
[Li 2000] Li, Y.; Spencer, F.A.; Ball, S.; Becker, R.C. Inhibition of platelet-dependent prothrombinase activity and thrombin generation by glycoprotein IIb/IIIa receptor-directed antagonists: potential contributing mechanism of benefit in acute coronary syndromes (2000), J. Thromb. Thrombolysis, 10, 69-76.
[Lorentsen 2003] Lorentsen, R.H.; Moller, C.H.; Etzerodt, M.; Thogersen, H.C.; Holtet, T.L. Substrate turnover and inhibitor binding as selection parameters in directed evolution of blood coagulation factor Xa (2003), Org. Biomol. Chem., 1, 1657-1663.
[Pejler 2000] Pejler, G.; Lunderius, C.; Tomasini-Johansson, B. Macrophages synthesize factor X and secrete factor X/Xa-containing prothrombinase activity into the surrounding medium (2000), Thromb. Haemost., 84, 429-435.
[Chu 2001] Chu, V.; Brown, K.; Colussi, D.; Gao, J.; Bostwick, J.; Kasiewski, C.; Bentley, R.; Morgan, S.; Guertin, K.; Pauls, H.W.; Gong, Y.; Zulli, A.; Perrone, M.H.; Dunwiddie, C.T.; Leadley, R.J. Pharmacological characterization of a novel factor Xa inhibitor, FXV673 (2001), Thromb. Res., 103, 309-324.
[Chu 2000] Chu, V.; Brown, K.; Colussi, D.; Choi, Y.M.; Green, D.; Pauls, H.W.; Spada, A.P.; Perrone, M.H.; Leadley, R.J.; Dunwiddie, C.T. In vitro characterization of a novel factor Xa inhibitor, RPR 130737 (2000), Thromb. Res., 99, 71-82.
[Whinna 2004] Whinna, H.C.; Lesesky, E.B.; Monroe, D.M.; High, K.A.; Larson, P.J.; Church, F.C. Role of the gamma-carboxyglutamic acid domain of activated factor X in the presence of calcium during inhibition by antithrombin-heparin (2004), J. Thromb. Haemost., 2, 1127-1134.
[Shinagawa 2007] Shinagawa, K.; Martin, J.A.; Ploplis, V.A.; Castellino, F.J. Coagulation factor Xa modulates airway remodeling in a murine model of asthma (2007), Am. J. Respir. Crit. Care Med., 175, 136-143.
[Daubie 2006] Daubie, V.; Cauwenberghs, S.; Senden, N.H.; Pochet, R.; Lindhout, T.; Buurman, W.A.; Heemskerk, J.W. Factor Xa and thrombin evoke additive calcium and proinflammatory responses in endothelial cells subjected to coagulation (2006), Biochim. Biophys. Acta, 1763, 860-869.
[Panteleev 2006] Panteleev, M.A.; Ovanesov, M.V.; Kireev, D.A.; Shibeko, A.M.; Sinauridze, E.I.; Ananyeva, N.M.; Butylin, A.A.; Saenko, E.L.; Ataullakhanov, F.I. Spatial propagation and localization of blood coagulation are regulated by intrinsic and protein C pathways, respectively (2006), Biophys. J., 90, 1489-1500.
[Faure 2007] Faure, G.; Gowda, V.T.; Maroun, R.C. Characterization of a human coagulation factor Xa-binding site on Viperidae snake venom phospholipases A2 by affinity binding studies and molecular bioinformatics (2007), BMC Struct. Biol., 7, 82.
[Izaguirre 2007] Izaguirre, G.; Swanson, R.; Raja, S.M.; Rezaie, A.R.; Olson, S.T. Mechanism by which exosites promote the inhibition of blood coagulation proteases by heparin-activated antithrombin (2007), J. Biol. Chem., 282, 33609-33622.
[Gould 2006] Gould, W.R.; McClanahan, T.B.; Welch, K.M.; Baxi, S.M.; Saiya-Cork, K.; Chi, L.; Johnson, T.R.; Leadley, R.J. Inhibitors of blood coagulation factors Xa and IIa synergize to reduce thrombus weight and thrombin generation in vivo and in vitro (2006), J. Thromb. Haemost., 4, 834-841.
[Nomura 2007] Nomura, K.; Liu, N.; Nagai, K.; Hasegawa, T.; Kobayashi, I.; Nogaki, F.; Tanaka, M.; Arai, H.; Fukatsu, A.; Kita, T.; Ono, T. Roles of coagulation pathway and factor Xa in rat mesangioproliferative glomerulonephritis (2007), Lab. Invest., 87, 150-160.
[Yang 2008] Yang, L.; Manithody, C.; Qureshi, S.H.; Rezaie, A.R. Factor Va alters the conformation of the Na+-binding loop of factor Xa in the prothrombinase complex (2008), Biochemistry, 47, 5976-5985.
[Hirbawi 2008] Hirbawi, J.; Bukys, M.A.; Barhoover, M.A.; Erdogan, E.; Kalafatis, M. Role of the acidic hirudin-like COOH-terminal amino acid region of factor Va heavy chain in the enhanced function of prothrombinase (2008), Biochemistry, 47, 7963-7974.
[Nagata 2008] Nagata, T.; Nagamochi, M.; Kobayashi, S.; Komoriya, S.; Yoshino, T.; Kanno, H. Stereoselective synthesis and biological evaluation of 3,4-diaminocyclohexanecarboxylic acid derivatives as factor Xa inhibitors (2008), Bioorg. Med. Chem. Lett., 18, 4587-4592.
[Chattopadhyay 2009] Chattopadhyay, R.; Iacob, R.; Sen, S.; Majumder, R.; Tomer, K.B.; Lentz, B.R. Functional and structural characterization of factor Xa dimer in solution (2009), Biophys. J., 96, 974-986.
[Toso 2008] Toso, R.; Zhu, H.; Camire, R.M. The conformational switch from the factor X zymogen to protease state mediates exosite expression and prothrombinase assembly (2008), J. Biol. Chem., 283, 18627-18635.
[Yegneswaran 2008] Yegneswaran, S.; Hackeng, T.M.; Dawson, P.E.; Griffin, J.H. The thrombin-sensitive region of protein S mediates phospholipid-dependent interaction with factor Xa (2008), J. Biol. Chem., 283, 33046-33052.
[Izaguirre 2009] Izaguirre, G.; Rezaie, A.R.; Olson, S.T. Engineering functional antithrombin exosites in alpha1-proteinase inhibitor that specifically promote the inhibition of factor Xa and factor IXa (2009), J. Biol. Chem., 284, 1550-1558.
[Borensztajn 2008] Borensztajn, K.; Peppelenbosch, M.P.; Spek, C.A. Factor Xa: at the crossroads between coagulation and signaling in physiology and disease (2008), Trends Mol. Med., 14, 429-440.
[Lang 2009] Lang, D.; Freudenberger, C.; Weinz, C. In vitro metabolism of rivaroxaban, an oral, direct factor Xa inhibitor, in liver microsomes and hepatocytes of rats, dogs, and humans (2009), Drug Metab. Dispos., 37, 1046-1055.
[Weinz 2009] Weinz, C.; Schwarz, T.; Kubitza, D.; Mueck, W.; Lang, D. Metabolism and excretion of rivaroxaban, an oral, direct factor Xa inhibitor, in rats, dogs, and humans (2009), Drug Metab. Dispos., 37, 1056-1064.
[Wang 2010] Wang, L.; Zhang, D.; Raghavan, N.; Yao, M.; Ma, L.; Frost, C.E.; Frost, C.A.; Maxwell, B.D.; Chen, S.Y.; He, K.; Goosen, T.C.; Humphreys, W.G.; Grossman, S.J. In vitro assessment of metabolic drug-drug interaction potential of apixaban through cytochrome P450 phenotyping, inhibition, and induction studies (2010), Drug Metab. Dispos., 38, 448-458.
[Zhang 2010] Zhang, D.; He, K.; Raghavan, N.; Wang, L.; Crain, E.J.; He, B.; Xin, B.; Luettgen, J.M.; Wong, P.C. Metabolism, pharmacokinetics and pharmacodynamics of the factor Xa inhibitor apixaban in rabbits (2010), J. Thromb. Thrombolysis, 29, 70-80.
[Chafa 2009] Chafa, O.; Tagzirt, M.; Tapon-Bretaudiere, J.; Reghis, A.; Fischer, A.M.; LeBonniec, B.F. Characterization of a homozygous Gly11Val mutation in the Gla domain of coagulation factor X (2009), Thromb. Res., 124, 144-148.
[Fadeeva 2010] Fadeeva, O.A.; Panteleev, M.A.; Karamzin, S.S.; Balandina, A.N.; Smirnov, I.V.; Ataullakhanov, F.I. Thromboplastin immobilized on polystyrene surface exhibits kinetic characteristics close to those for the native protein and activates in vitro blood coagulation similarly to thromboplastin on fibroblasts (2010), Biochemistry (Moscow), 75, 734-743.
[Lee 2010] Lee, C.J.; Wu, S.; Eun, C.; Pedersen, L.G. A revisit to the one form kinetic model of prothrombinase (2010), Biophys. Chem., 149, 28-33.
[Pinto 2010] Pinto, D.; Smallheer, J.; Cheney, D.; Knabb, R.; Wexler, R. Factor Xa inhibitors: Next-generation antithrombotic agents (2010), J. Med. Chem., 53, 6243-6274.
[Loevgren 2013] Loevgren, A. Recombinant snake venom prothrombin activators (2013), Bioengineered, 4, 153-157.
[Lechtenberg 2013] Lechtenberg, B.C.; Murray-Rust, T.A.; Johnson, D.J.; Adams, T.E.; Krishnaswamy, S.; Camire, R.M.; Huntington, J.A. Crystal structure of the prothrombinase complex from the venom of Pseudonaja textilis (2013), Blood, 122, 2777-2783.
[Boehm 2013] Boehm, A.; Floesser, A.; Ermler, S.; Fender, A.C.; Lueth, A.; Kleuser, B.; Schroer, K.; Rauch, B.H. Factor-Xa-induced mitogenesis and migration require sphingosine kinase activity and S1P formation in human vascular smooth muscle cells (2013), Cardiovasc. Res., 99, 505-513.
[Hollborn 2012] Hollborn, M.; Kohen, L.; Werschnik, C.; Tietz, L.; Wiedemann, P.; Bringmann, A. Activated blood coagulation factor X (FXa) induces angiogenic growth factor expression in human retinal pigment epithelial cells (2012), Invest. Ophthalmol. Vis. Sci., 53, 5930-5939.
[Oe 2016] Oe, Y.; Hayashi, S.; Fushima, T.; Sato, E.; Kisu, K.; Sato, H.; Ito, S.; Takahashi, N. Coagulation factor Xa and protease-activated receptor 2 as novel therapeutic targets for diabetic nephropathy (2016), Arterioscler. Thromb. Vasc. Biol., 36, 1525-1533 .
[Koklic 2015] Koklic, T.; Chattopadhyay, R.; Majumder, R.; Lentz, B.R. Factor Xa dimerization competes with prothrombinase complex formation on platelet-like membrane surfaces (2015), Biochem. J., 467, 37-46 .
[Dhar 2018] Dhar, A.; Sadiq, F.; Anstee, Q.M.; Levene, A.P.; Goldin, R.D.; Thursz, M.R. Thrombin and factor Xa link the coagulation system with liver fibrosis (2018), BMC Gastroenterol., 18, 60 .
[Verhoef 2017] Verhoef, D.; Visscher, K.M.; Vosmeer, C.R.; Cheung, K.L.; Reitsma, P.H.; Geerke, D.P.; Bos, M.H.A. Engineered factor Xa variants retain procoagulant activity independent of direct factor Xa inhibitors (2017), Nat. Commun., 8, 528 .
[Gera 2018] Gera, O.; Bushi, D.; Ben Shimon, M.; Artan-Furman, A.; Harnof, S.; Maggio, N.; Dori, A.; Chapman, J.; Shavit-Stein, E. Local regulation of thrombin activity by factor Xa in peripheral nerve Schwann cells (2018), Neuroscience, 371, 445-454 .